Organism: Escherichia coli K-12 MG1655
Source: ECMDB

## Reactions of these enzymes among the pathway's metabolites
1. NADP + Water => NAD + Phosphate; enzyme: Alkaline phosphatase (phoA)
2. Hydrogen ion + NADH + NADP => NADPH + NAD; enzyme: NAD(P) transhydrogenase subunit alpha (pntA), NAD(P) transhydrogenase subunit beta (pntB)
3. NADPH + NAD => NADP + NADH (PMID 22102590); enzyme: NAD(P) transhydrogenase subunit alpha (pntA), NAD(P) transhydrogenase subunit beta (pntB)
4. Adenosine triphosphate + NAD => ADP + NADP (PMID 22102590); enzyme: Probable inorganic polyphosphate/ATP-NAD kinase (ppnK)
5. NAD + Adenosine triphosphate => NADP + Adenosine diphosphate + Hydrogen Ion; enzyme: Probable inorganic polyphosphate/ATP-NAD kinase (ppnK)

## Proteins
Alkaline phosphatase (phoA, b0383, P00634); NAD(P) transhydrogenase subunit alpha (pntA, b1603, P07001); NAD(P) transhydrogenase subunit beta (pntB, b1602, P0AB67); Probable inorganic polyphosphate/ATP-NAD kinase (ppnK, b2615, P0A7B3)

## Metabolites
ADP; Adenosine triphosphate; Hydrogen ion; NAD; NADH; NADP; NADPH; Phosphate; Water

Pathway: NAD phosphorylation and dephosphorylation (PW002081)